Diamocaine cyclamate (USAN)
KEGG drug D03762

[Properties]
- Formula: C25H37N3O. (C6H13NO3S)2
- Exact mass: 753.4169
- Mol weight: 754.06

[Efficacy]
- Anesthetic (local)

[Cross-references]
- CAS: 23469-05-8
- PubChem: 17397851
- LigandBox: D03762
- NIKKAJI: J244.545J
